MNXR179264: 3-hydroxyacyl-CoA dehydrogenase

Reaction: NADH (MNXM10) + (S)-2-methyl-3-oxopropanoate (MNXM1105058) + H(+) (MNXM1) = 3-hydroxy-2-methylpropanoate (MNXM1105919) + NAD(+) (MNXM8)
Mass and charge balanced.
Compounds:
- NADH (MNXM10; chebi:57945), C21H27N7O14P2, charge -2, SMILES NC(=O)C1=CN([C@@H]2O[C@H](COP(=O)([O-])OP(=O)([O-])OC[C@H]3O[C@@H](N4C=NC5=C4N=CN=C5N)[C@H](O)[C@@H]3O)[C@@H](O)[C@H]2O)C=CC1
- (S)-2-methyl-3-oxopropanoate (MNXM1105058; chebi:62413), C4H5O3, charge -1, SMILES C[C@@H](C=O)C(=O)[O-]
- H(+) (MNXM1; mnx:PROTON), H, charge 1, SMILES [H+]
- 3-hydroxy-2-methylpropanoate (MNXM1105919; chebi:11805), C4H7O3, charge -1, SMILES CC(CO)C(=O)[O-]
- NAD(+) (MNXM8; chebi:57540), C21H26N7O14P2, charge -1, SMILES NC(=O)C1=CC=C[N+]([C@@H]2O[C@H](COP(=O)([O-])OP(=O)([O-])OC[C@H]3O[C@@H](N4C=NC5=C4N=CN=C5N)[C@H](O)[C@@H]3O)[C@@H](O)[C@H]2O)=C1
EC numbers: 1.1.1.35 (3-hydroxyacyl-CoA dehydrogenase)

The same reaction in each source database:
- ModelSEED rxn30548 (3-hydroxyacyl-CoA dehydrogenase; HACOADr): NAD + 3-Hydroxyisobutyrate = NADH + H+ + (S)-Methylmalonate semialdehyde
